Organism: Pseudomonas aeruginosa (strain ATCC 15692 / DSM 22644 / CIP 104116 / JCM 14847 / LMG 12228 / 1C / PRS 101 / PAO1)

Member: Acetylpolyamine amidohydrolase 1, gene aphA (PA1409), UniProt Q9I3T5, EC 3.5.1.-, 3.5.1.62
  N-acetylputrescine + H2O = putrescine + acetate [RHEA:23412] PMID:18192388, PMID:26956223
  N-acetylcadaverine + H2O = cadaverine + acetate [RHEA:51892] PMID:26956223
  N(1)-acetylspermine + H2O = spermine + acetate [RHEA:51896] PMID:26956223
  N(1)-acetylspermidine + H2O = spermidine + acetate [RHEA:51900] PMID:26956223
  Cofactors: Zn(2+)
  Function: Catalyzes the deacetylation of acetylated polyamines such as N-acetylputrescine, N-acetylcadaverine, N(1)-acetylspermine and N(1)-acetylspermidine. Plays an important role in the metabolism of acetylated polyamines in P.aeruginosa. Is involved in the degradation pathways of N-acetylputrescine and N-acetylcadaverine, that allow P.aeruginosa to utilize these acetylpolyamines as a carbon source under glucose starvation. In vitro, can also hydrolyze artificial trifluoroacetylated and acetylated lysine-derivatives.
  Evidence for the pathway: experimental (PMID:26956223)
Member: Acetylpolyamine amidohydrolase 2, gene aphB (PA0321), UniProt Q9I6H0, EC 3.5.1.-, 3.5.1.62
  N-acetylputrescine + H2O = putrescine + acetate [RHEA:23412] PMID:26956223
  N-acetylcadaverine + H2O = cadaverine + acetate [RHEA:51892] PMID:26956223
  Cofactors: Zn(2+)
  Function: Catalyzes the deacetylation of acetylated polyamines such as N-acetylputrescine and N-acetylcadaverine. Plays an important role in the metabolism of acetylated polyamines in P.aeruginosa. Is involved in the degradation pathways of N-acetylputrescine and N-acetylcadaverine, that allow P.aeruginosa to utilize these acetylpolyamines as a carbon source under glucose starvation. Shows nearly no activity against N(1)-acetylspermine and N(1)-acetylspermidine. Can also hydrolyze artificial trifluoroacetylated lysine-derivative, and to a lesser extent, acetylated lysine-derivative.
  Evidence for the pathway: experimental (PMID:26956223)

Pathway: Amine and polyamine metabolism in Pseudomonas aeruginosa (strain ATCC 15692 / DSM 22644 / CIP 104116 / JCM 14847 / LMG 12228 / 1C / PRS 101 / PAO1).
